Organism: Homo sapiens

Regulation collected from pathway and interaction resources:
1. GSK3B (Glycogen synthase kinase-3 beta) acts on [this gene product] [PhosphoSite; PMID 24591568]
2. STK38 (Serine/threonine-protein kinase 38) activates [this gene product] [SIGNOR, iPTMnet; PMID 22445341]
3. E2F4 (Transcription factor E2F4) regulates transcription of [this gene product] [HTRIdb, PAZAR, ReMap, DoRothEA confidence B; PMID 17531812]
4. Phosphorylation at Ser188 by GSK3B [PhosphoSite]
5. Phosphorylation at Thr276 by GSK3B [PhosphoSite]
6. Phosphorylation at Ser307 by STK38 [SIGNOR; PMID 22445341]
7. Binding partners, no direction known: NAPG [HINT, HPRD, Lit-BM-17; PMID 11278501, 12554740, 33961781]; RAB11A [HINT, HPRD, IntAct, Lit-BM-17, Wang; PMID 11163216, 11481332, 11495908, 12554740, 16148947, 24591568, 26496610, 33961781, 35271311]; RAB11B [HINT, HPRD, Lit-BM-17, Wang; PMID 11495908, 33961781, 26186194]; RAB25 [HINT, HPRD, Lit-BM-17; PMID 11481332, 11495908, 24056041]; TSC1 [InnateDB, SPIKE; PMID 17355907]

Intercellular roles and location: intracellular

Target: RAB11FIP5
Identifier: Q9BXF6
Protein name: Rab11 family-interacting protein 5